iIT341: Folate Biosynthesis
Organism: Helicobacter pylori 26695
11 reactions and 8 genes.

1. GTP cyclohydrolase I (GTPCI), EC 3.5.4.16
   GTP + H2O → 2-Amino-4-hydroxy-6-(erythro-1,2,3-trihydroxypropyl)dihydropteridine triphosphate + Formate + H+  (cytosol)
   Genes: folE [HP0928]

2. Dihydroneopterin triphosphate pyrophosphatase (DNTPPA), EC 3.6.1.67
   2-Amino-4-hydroxy-6-(erythro-1,2,3-trihydroxypropyl)dihydropteridine triphosphate + H2O → Dihydroneopterin monophosphate + H+ + Diphosphate  (cytosol)
   Genes: HP1228

3. Dihydroneopterin monophosphate dephosphorylase (DNMPPA), EC 3.6.1.-
   Dihydroneopterin monophosphate + H2O → Dihydroneopterin + Phosphate  (cytosol)
   Genes: HP1228

4. Dihydroneopterin aldolase (DHNPA)
   Dihydroneopterin → 2 Amino 4 hydroxy 6 hydroxymethyl 7 8 dihydropteridine + Glycolaldehyde + H+  (cytosol)
   Genes: HP1510

5. Dihydropteroate synthase (DHPS)
   2 Amino 4 hydroxy 6 hydroxymethyl 7 8 dihydropteridine + 4-Aminobenzoate → Dihydropteroate + H2O  (cytosol)
   Genes: HP1232

6. Dihydrofolate synthase (DHFS), EC 6.3.2.12, 6.3.2.17
   ATP + Dihydropteroate + L-Glutamate → ADP + 7,8-Dihydrofolate + H+ + Phosphate  (cytosol)
   Genes: HP1545

7. Dihydrofolate reductase (DHFR), EC 1.5.1.3
   7,8-Dihydrofolate + H+ + NADPH → NADP+ + 5,6,7,8-Tetrahydrofolate  (cytosol)

8. 2-amino-4-hydroxy-6-hydroxymethyldihydropteridine diphosphokinase (HPPK)
   2 Amino 4 hydroxy 6 hydroxymethyl 7 8 dihydropteridine + ATP → 2 Amino 4 hydroxy 6 hydroxymethyl 7 8 dihydropteridine diphosphate + AMP + H+  (cytosol)
   Genes: HP1036

9. Dihydropteroate synthase (FOLD3), EC 2.5.1.15
   2 Amino 4 hydroxy 6 hydroxymethyl 7 8 dihydropteridine diphosphate + 4-Aminobenzoate → Dihydropteroate + Diphosphate  (cytosol)
   Genes: HP1232

10. PABB, EC 2.6.1.85
   Chorismate + Ammonium → 4-amino-4-deoxychorismate + H2O  (cytosol)
   Genes: HP0293

11. 4-aminobenzoate synthase (ADCL), EC 4.1.3.38
   4-amino-4-deoxychorismate → 4-Aminobenzoate + H+ + Pyruvate  (cytosol)
   Genes: HP0587